Vps25 (MGI:MGI:106354)
Organism: Mus musculus
Type: Gene Ontology causal activity model

Other statements:
- Vps25 (located in mitochondrion (part of brain)) [high throughput direct assay: PMID 14651853]
- Vps25 (located in mitochondrion (part of heart)) [high throughput direct assay: PMID 14651853]
- Vps25 (located in mitochondrion (part of liver)) [high throughput direct assay: PMID 14651853]
- Vps25 (located in mitochondrion (part of metanephros)) [high throughput direct assay: PMID 14651853]